Text mining of the figure suggests these Mus musculus genes: Pepc, Gapdh, T2, Pdc, Sdhc

Caption: Phosphorylation of central carbon metabolic enzymes. (A) The Entner–Doudoroff glycolytic pathway, TCA cycle, and ethanol fermentation pathway in Z. mobilis. Yellow circles indicate phosphorylated proteins identified in this study. (B,C) Heatmaps showing differential phosphorylation of glycolytic, ethanol fermentation, and TCA cycle enzymes across growth conditions. The red (high) and green (low) color scale indicates relative changes (log2 fold-changes vs. anaerobic samples) in protein phosphorylation across growth conditions. Data represents the average of 5 biological replicates. For proteins that were not phosphorylated in the anaerobic control samples and in at least one more growth condition, fold-change comparisons were not made; instead, changes in phosphorylation status are shown as follows: X indicates no phosphorylation was detected, P indicates site is phosphorylated. For fold-change comparisons, the superscripts a and b indicate significant (adjusted q < 0.05, see section “Materials and Methods”) changes in phosphorylation under aerobic and N2-fixing conditions, respectively. Abbreviations: GK, Glucokinase; GPDH, Glucose-6-phosphate dehydrogenase; PGL, Phosphogluconolactonase; EDD, 6-phosphogluconate dehydratase; KDPGA, 2-keto-3-deoxy-6-phosphogluconate aldolase; GAPDH, Glyceraldehyde-3-phosphate dehydrogenase; PGK, Phosphoglycerate kinase; PGM, phosphoglycerate mutase; ENO, Enolase; PYK, Pyruvate kinase; PDC, Pyruvate decarboxylase; ADH 2, Alcohol dehydrogenase 2; PEPC, Phosphoenolpyruvate carboxylase; MDH, Malate dehydrogenase; fumA, Fumarate hydratase; SucD, Succinate–CoA ligase [ADP-forming] subunit alpha; gltA, Citrate synthase; acnA, Aconitate hydratase; citC, Isocitrate dehydrogenases; sdhC, Succinate dehydrogenase.
Paper: Genome Wide Phosphoproteome Analysis of Zymomonas mobilis Under Anaerobic, Aerobic, and N2-Fixing Conditions. Mehmet Tatli, et al. Front Microbiol. 2019;10:1986. PMC6737584, F3
Pathway figure: Phosphorylation of central carbon metabolic enzymes
